Reaction: UDP + H(+) + alpha,alpha-trehalose 6-phosphate = beta-D-glucose 6-phosphate + UDP-alpha-D-glucose
Mass and charge balanced.
Compounds:
- UDP (MNXM1102128; chebi:58223), C9H11N2O12P2, charge -3, SMILES O=C1C=CN([C@@H]2O[C@H](COP(=O)([O-])OP(=O)([O-])[O-])[C@@H](O)[C@H]2O)C(=O)N1
- H(+) (MNXM1; mnx:PROTON), H, charge 1, SMILES [H+]
- alpha,alpha-trehalose 6-phosphate (MNXM448; chebi:58429), C12H21O14P, charge -2, SMILES O=P([O-])([O-])OC[C@H]1O[C@H](O[C@H]2O[C@H](CO)[C@@H](O)[C@H](O)[C@H]2O)[C@H](O)[C@@H](O)[C@@H]1O
- beta-D-glucose 6-phosphate (MNXM1105856; chebi:58247), C6H11O9P, charge -2, SMILES O=P([O-])([O-])OC[C@H]1O[C@@H](O)[C@H](O)[C@@H](O)[C@@H]1O
- UDP-alpha-D-glucose (MNXM1364019; chebi:58885), C15H22N2O17P2, charge -2, SMILES O=C1C=CN([C@@H]2O[C@H](COP(=O)([O-])OP(=O)([O-])O[C@H]3O[C@H](CO)[C@@H](O)[C@H](O)[C@H]3O)[C@@H](O)[C@H]2O)C(=O)N1

The same reaction in each source database:
- ModelSEED: UDP-glucose + beta-D-Glucose 6-phosphate = UDP + Trehalose 6-phosphate

Names: UDP-glucose:D-glucose-6-phosphate 1-alpha-D-glucosyltransferase; R06043; alpha,alpha-trehalose-phosphate synthase (udp-forming); alpha,alpha-trehalose-phosphate synthase (UDP-forming)
EC numbers: 2.4.1.15 (alpha,alpha-trehalose-phosphate synthase (UDP-forming))
Source identifiers: ModelSEED rxn12303
MetaNetX MNXR144775
